Reaction: Co2+ + ATP + Hydrogenobyrinate a,c diamide <-> ADP + Phosphate + Cob(II)yrinate a,c diamide (SABIO-RK)